MiR-146a-5p in the Toll-like receptor signaling pathway
Analysis of differentially expressed microRNA of TNF-α-stimulated mesenchymal stem cells and exosomes from their culture supernatant. Hualin Ma, et al. Arch Med Sci. 2018 Aug;14(5):1102-1111. PMC6111343, F7

Gene network of miR-146a-5p in the Toll-like receptor signaling pathway

Automatic matches of the figure's words to Homo sapiens gene names (unchecked): TLR2, RAC1, TNF, IL9, TOLLIP, TIRAP, TLR6, FADD, LBP, CD14, TAB2, TRAF6, TLR4, CD4, CD6, CPO, CTSK, TLR9, TRAF3, TLR3, IRAK4, CD40
Automatic matches of the figure's words to Mus musculus gene names (unchecked): Tlr2, Rac1, Tnf, Il9, Tollip, Tirap, Tlr6, Fadd, Lbp, Cd14, Tab2, Traf6, Cd4, Cd6, Ctsk, Tlr9, Ifna, Traf3, Tlr3, Irak4, Apk, Cd40
